dihydrocodeine
Homo sapiens, Comparative Toxicogenomics Database, MeSH C014481

Effects on cell and tissue processes:
- dihydrocodeine results in decreased regulation of blood pressure, in Blood Vessels (PMID 17852162)
